Possible Homo sapiens genes, matched automatically to the figure's text: CASP9, BAX, CASP12, BAK1, PIK3R3, CASP8, CASP10, CASP14, PIK3CG, CASP7, BCL2, TP53, AKT1, PIK3CD, CASP1, CASP2, AKT3, CASP6, CASP3, NFKB1, CASP5, PIK3R4, PIK3CB, CASP4, PIK3R5, AKT2, PIK3CA, PIK3R6

Caption: Antiapoptotic factors are colored in red and proapoptotic components are colored in blue. Constitutive activation of survival pathways by microenvironment signals and B cell receptor signaling leads to the transcriptional activation of prosurvival factors from the Bcl-2 and IAP families which are thus overexpressed in CLL cells. The increased antiapoptotic activity exerted by these factors results in (i) sequestration of the proapoptotic proteins Bax and Bak (which thus prevents the mitochondrial membrane permeabilization and the subsequent cascade of caspase activation) and (ii) direct inhibition of caspase activities by IAP proteins. Moreover, deficiencies in the p53 apoptotic pathway (which are frequently observed in CLL) reduce the expression of BH3-only proteins like Puma and Noxa (known to block the antiapoptotic activity of prosurvival Bcl-2 family members and promote Bax and Bak activation). IAP, inhibitor of apoptosis protein; NF-kB, nuclear factor-kappaB; PI3K, phosphoinositol-3 kinase.
Paper: Apoptosis inducers in chronic lymphocytic leukemia. Christian Billard. Oncotarget. 2014 Jan;5(2):309-325. PMC3964209, F1
Pathway figure: Apoptosis inducers in chronic lymphocytic leukemia
